Pathway figure: CTLRs within the Dectin-1 cluster that contain novel signaling motifs
Paper: C-Type Lectin-Like Receptors of the Dectin-1 Cluster: Ligands and Signaling Pathways. Anthony Plato, et al. Int Rev Immunol. 2013 Apr;32(2):134-156. PMC3634610, F5
Possible Homo sapiens genes, matched automatically to the figure's text: AKT1, MAPK3, MAPK8, MAPK1, NFKB1, PIK3R3, MAPK14, CLEC1A, PIK3CD, PIK3CB, MAPK11, MAPK12, MAPK9, PIK3CG, OLR1, PIK3CA, CD40LG, MAPK10, PIK3R6, MAPK13, PIK3R4, CD40, PIK3R5

Caption: CTLRs within the Dectin-1 cluster that contain novel signaling motifs. Many components downstream of LOX-1s novel DDL motif have been determined, although exact mechanisms are not entirely identified. Interestingly, LOX-1 has the ability to up-regulate transcription of other receptors including itself; a mechanism that has been shown to aid in plaque formation during atherosclerosis. Downstream signaling of CLEC-1 is largely unknown; however, it does contain a tri-acidic motif that may have signaling potential due to similar signaling sequences in Dectin-1 and CLEC-2. Dashed arrows represent a pathway that has yet to be fully defined, and the grey arrow represents potential pathways based on other related receptor functions.
